PtsG-EIIBC-phosphate (cpd16175) in ModelSEED biochemistry

Formed in:
- PtsG-EIIBC + PtsG-EIIA-phosphate <=> PtsG-EIIBC-phosphate + PtsG-EIIA (rxn11170)
Consumed in:
- D-Glucose [inside] + PtsG-EIIBC-phosphate [outside] <=> D-glucose-6-phosphate [outside] + PtsG-EIIBC [outside] (rxn11104)